Cholesterol import in response to sterol depletion via NPC1L1 (Human)
GO-CAM causal activity model. Organism: Homo sapiens.
Gene products: NPC1L1, SOAT2

Activities:
1. cholesterol O-acyltransferase activity, enabled by SOAT2 [direct assay: PMID 16647063]
   cholesterol (located in recycling endosome membrane) + acyl-CoA(4-) => cholesteryl ester (located in endoplasmic reticulum membrane) [PMID 16647063]
   occurs in: endoplasmic reticulum membrane [PMID 12808042]
   part of: cholesterol metabolic process [PMID 11294643]
2. cholesterol transfer activity, enabled by NPC1L1 [direct assay: PMID 21602275]
   cholesterol (located in plasma membrane) => cholesterol (located in recycling endosome membrane) [PMID 21602275]
   occurs in: apical plasma membrane [PMID 19325169]
   part of: vesicle-mediated cholesterol transport (part of cellular response to sterol depletion) [PMID 19325169]